MNXR115573: ABC-type antigen peptide transporter

Reaction: an antigen peptide [side 1] + H(+) [side 2] + ADP [side 2] + phosphate [side 2] = an antigen peptide [side 2] + ATP [side 2] + H2O [side 2]
Mass and charge balanced. Transport between compartments.
Compounds:
- an antigen peptide (MNXM1135889; metacycM:Antigen-Peptides)
- H(+) (MNXM1; mnx:PROTON), H, charge 1, SMILES [H+]
- ADP (MNXM40333; chebi:456216), C10H12N5O10P2, charge -3, SMILES NC1=NC=NC2=C1N=CN2[C@@H]1O[C@H](COP(=O)([O-])OP(=O)([O-])[O-])[C@@H](O)[C@H]1O
- phosphate (MNXM9; chebi:43474), HO4P, charge -2, SMILES [H]OP(=O)([O-])[O-]
- ATP (MNXM3; chebi:30616), C10H12N5O13P3, charge -4, SMILES NC1=NC=NC2=C1N=CN2[C@@H]1O[C@H](COP(=O)([O-])OP(=O)([O-])OP(=O)([O-])[O-])[C@@H](O)[C@H]1O
- H2O (WATER; mnx:WATER), H2O, charge 0, SMILES [H]O[H]
EC numbers: 7.4.2.14 (ABC-type antigen peptide transporter)

The same reaction in each source database:
- MetaCyc 3.6.3.43-RXN: an antigen peptide [inside] + H2O [inside] + ATP [inside] => an antigen peptide [outside] + phosphate [inside] + ADP [inside] + H+ [inside]
